Malonyl-CoA biosynthesis in Prochlorococcus marinus (strain AS9601)

Class: Lipid metabolism

Sub-pathway: malonyl-CoA from acetyl-CoA
Step 1 of 1: Acetyl-coenzyme A carboxylase carboxyl transferase subunit alpha, gene accA (A9601_05901), UniProt A2BQ15, EC 2.1.3.15
  N(6)-carboxybiotinyl-L-lysyl-[protein] + acetyl-CoA = N(6)-biotinyl-L-lysyl-[protein] + malonyl-CoA [RHEA:54728]
  Location: Cytoplasm
  Evidence for the pathway: by sequence model
Step 1 of 1: Acetyl-coenzyme A carboxylase carboxyl transferase subunit beta, gene accD (A9601_08481), UniProt A2BQS1, EC 2.1.3.15
  N(6)-carboxybiotinyl-L-lysyl-[protein] + acetyl-CoA = N(6)-biotinyl-L-lysyl-[protein] + malonyl-CoA [RHEA:54728]
  Cofactors: Zn(2+)
  Location: Cytoplasm
  Function: Component of the acetyl coenzyme A carboxylase (ACC) complex. Biotin carboxylase (BC) catalyzes the carboxylation of biotin on its carrier protein (BCCP) and then the CO(2) group is transferred by the transcarboxylase to acetyl-CoA to form malonyl-CoA.
  Evidence for the pathway: by sequence model
